phenylalanine biosynthesis
GO-CAM causal activity model. Organism: Saccharomyces cerevisiae S288C.
Gene products: ARO7, ARO8, ARO9, PHA2

Activities:
1. chorismate mutase activity, enabled by ARO7 [automatically integrated combinatorial: GO_REF:0000123]
   chorismate(2-) => (1s,4s)-prephenate(2-) [GO_REF:0000123]
   occurs in: cytosol [GO_REF:0000123]
   part of: L-phenylalanine biosynthetic process [GO_REF:0000123]
   provides input for step 2 (PHA2 prephenate dehydratase activity) [automatically integrated combinatorial: GO_REF:0000123]

2. prephenate dehydratase activity, enabled by PHA2 [automatically integrated combinatorial: GO_REF:0000123]
   hydron + (1s,4s)-prephenate(2-) => water + carbon dioxide + keto-phenylpyruvate [GO_REF:0000123]
   occurs in: cytosol [GO_REF:0000123]
   part of: L-phenylalanine biosynthetic process [GO_REF:0000123]
   provides input for step 4 (ARO9 aromatic-amino-acid:2-oxoglutarate transaminase activity) [automatically integrated combinatorial: GO_REF:0000123]; step 3 (ARO8 aromatic-amino-acid:2-oxoglutarate transaminase activity) [automatically integrated combinatorial: GO_REF:0000123]

3. aromatic-amino-acid:2-oxoglutarate transaminase activity, enabled by ARO8 [automatically integrated combinatorial: GO_REF:0000123]
   keto-phenylpyruvate + L-glutamate(1-) => 2-oxoglutarate(2-) + L-phenylalanine zwitterion [GO_REF:0000123]
   occurs in: cytosol [GO_REF:0000123]
   part of: L-phenylalanine biosynthetic process [GO_REF:0000123]

4. aromatic-amino-acid:2-oxoglutarate transaminase activity, enabled by ARO9 [automatically integrated combinatorial: GO_REF:0000123]
   keto-phenylpyruvate + L-alanine zwitterion => pyruvate + L-phenylalanine zwitterion [GO_REF:0000123]
   occurs in: cytosol [GO_REF:0000123]
   part of: L-phenylalanine biosynthetic process [GO_REF:0000123]